Gelsemicine
KEGG compound C09203

[Properties]
Formula: C20H26N2O4
Exact mass: 358.1893
Mol weight: 358.43

[Classification]
Phytochemical compounds > Alkaloids > Alkaloids derived from tryptophan and anthranilic acid > Indole alkaloids
Natural toxins > Phytotoxins > Alkaloids > Indole alkaloids

[Cross-references]
CAS: 6887-28-1
PubChem: 11394
ChEBI: 5293
KNApSAcK: C00001733
NIKKAJI: J16.127F
